# UFD1
Organism: Homo sapiens
Identifier: Q92890
Protein name: Ubiquitin recognition factor in ER-associated degradation protein 1

Regulation collected from pathway and interaction resources:
- VCP (Transitional endoplasmic reticulum ATPase) activates UFD1 [DIP, ELM, HINT, HPRD, IntAct, Lit-BM-17, SIGNOR, SPIKE; PMID 26712280, 18775313, 19275885, 20414249, 27684549, 27913212, 31477623, 33961781, 35271311, 16525503, 15371428, 16234241, 16822850, 17872946, 18199748, 23333620, 23443559, 24248593, 26389662, 26549226, 27226613, 20442859]
- NPLOC4 (Nuclear protein localization protein 4 homolog) activates UFD1 [BioGRID, HINT, HPRD, HuRI, IntAct, Lit-BM-17, SIGNOR; PMID 11574150, 16322459, 17202270, 36087575, 18775313, 20414249, 21645854, 33961781, 35920641, 32296183, 15371428, 18586029, 24248593, 26389662, 20442859]
- PRKACA (cAMP-dependent protein kinase catalytic subunit alpha) acts on UFD1 [PhosphoSite; PMID 31477623]
- AR (Androgen receptor) regulates transcription of UFD1 [HTRIdb; PMID 20610535]
- FOXP3 (Forkhead box protein P3) regulates transcription of UFD1 [HTRIdb; PMID 20554955]
- Phosphorylation at Ser229 by PRKACA [PhosphoSite]
- Binding partners, no direction known: UBC [BioGRID, HINT, Lit-BM-17; PMID 16004872, 23314748, 28190767, 34642328, 17550899]

Intercellular roles and location: intracellular